Targeting to attenuate the inflammation is illustrated and summarized
Targeting Insulin Resistance, Reactive Oxygen Species, Inflammation, Programmed Cell Death, ER Stress, and Mitochondrial Dysfunction for the Therapeutic Prevention of Free Fatty Acid-Induced Vascular Endothelial Lipotoxicity. Chong-Sun Khoi, et al. Antioxidants (Basel). 2024 Dec;13(12). PMC11673094, F3

Targeting to attenuate the inflammation is illustrated and summarized. Eicosapentaenoic acid (EPA) suppresses long-chain acyl-CoA synthetase (ACSL) to reduce inflammation via p21 and NF-kB signaling pathways. Docosahexaenoic acid (DHA) reduces intracellular PA accumulation, and DHA also attenuates inflammation through the NF-kB pathway. Adiponectin (APN) inhibits NOX2 expression to suppress ROS production, and APN inhibits the NF-kB pathway to reduce the inflammation of endothelial cells. Blueberries inhibit NOX4 expression to reduce ROS production. Meanwhile, blueberries suppress NF-kB pathway-related inflammation. Clinopodium Chinense (CCE) inhibits the expression of toll-like receptor 4 (TLR4), which consequently suppresses MyD88/TRIF/TRAF 6 to reduce inflammation with inhibition of MAPK and NF-kB pathway. Homoplantaginin suppressed TXNIP/NLRP3/caspase-1-related pathway to reduce inflammation. Apigenin suppressed proinflammatory cytokines IL-6, TNF-α, and adhesion molecules ICAM and VCAM related to inflammation. Withaferin A (WA) inhibited inflammation through NF-kB-related pathways. Myeloid cell-derived growth factor (MYDGF) suppressed PKC/MAP4K4/NF-kB signaling pathway to ameliorate inflammation of endothelial cells

Possible Homo sapiens genes, matched automatically to the figure's text: NOX4, TLR4, TXNIP, MYD88, ACSL3, NLRP3, TRAF6, MYDGF, MAP4K4, PTX3, IL1B, ICAM1
